Pathway figure: Novel chemistry and biosynthesis of archaeal lanthipeptides
Paper: Decoding the Chemical Language of Ribosomally Synthesized and Post‐Translationally Modified Peptides from the Untapped Archaea Domain. Zhi‐Man Song, et al. Angew Chem Int Ed Engl. 2025 Apr 14;64(24). PMC12144867, F3
Candidate Homo sapiens genes, from OCR of the figure and alias matching: GBA1LP, STAG1, CIB1, NHS, GPR162, ADRA1D, PTPRF, ERVK-8, ERVK-10, ERVK-9, ERVK-21, ERVK-18, ERVK-25, ERVK-24, ERVK-19, ANP32A

Caption: Novel chemistry and biosynthesis of archaeal lanthipeptides. a,b) The BGC constructions, precursors, and chemical structures of classical and DADC lanthipeptides. The excised residues within precursor peptides are depicted in gray, while the enduring core peptide residues are illustrated in blue. The C/N termini in the structure are in red, and specific modifications at the N‐terminus are in blue. The stereo structures of medlan A1 (13) and Larlan A5 (15) are deduced based on the stereo structure of Larlan A2 (14). c) LC‐MS analysis evaluated the production of larlan A2 in the in vivo reconstitution of BGC lar with/without gene larH. d) Proposed biosynthetic pathway of DADC lanthipeptides, demonstrated by archalan β3
